N-(omega-hydroxytriacontanoyl)sphingosine (Homo sapiens): relations recorded in HumanCyc
These relations were computed from reaction records, so a cited paper may support only one of the underlying steps.

N-(omega-hydroxytriacontanoyl)sphingosine is produced from sphingosine(1+).
N-(omega-hydroxytriacontanoyl)sphingosine is used to produce N-(30-(9Z,12Z-octadecadienoyloxy)-tricontanoyl)-sphing-4-enine.